OR6B1 (olfactory receptor, family 6, subfamily B, member 1)
Signalling relations curated in SPIKE. Organism: Homo sapiens.

- Member of: Olfactory receptors-F6 (family)